In silico Gene Set and Pathway Enrichment Analyses Highlight Involvement of Ion Transport in Cholinergic Pathways in Autism: Rationale for Nutritional Intervention
In silico Gene Set and Pathway Enrichment Analyses Highlight Involvement of Ion Transport in Cholinergic Pathways in Autism: Rationale for Nutritional Intervention. Audrey Olson, et al. Front Neurosci. 2021;15:648410. PMC8093449, F6

GABBR1/ACHE regulation. (A) In the presence of GABBR1 variant. The autism-associated GABBR1 variant may affect levels of acetylcholinesterase (ACHE) in the synaptic cleft by decreasing either total levels of GABBR1 expression and/or function of its gene product, the GABAB1 receptor. Under this condition, the cascade that normally downregulates acetylcholinesterase expression may be suppressed. Because of that, larger amounts of the enzyme are produced, and the acetylcholine degrades at an elevated rate, resulting in less acetylcholine in the synaptic cleft and less signaling through the cholinergic receptor. (B) In the presence of GABBR1 variant and a dietary choline deficiency. When choline levels are deficient, less acetylcholine (ACh) is available in the neurons for signaling, and a decrease in cholinergic binding/signaling attributed to GABBR1 variant would be exacerbated.
